Urate degradation: steps and enzymes across species

Class: Purine metabolism. Curated in 42 organisms.

Members:
- FAD-dependent urate hydroxylase (EC 1.14.13.113), 5 proteins: urate + NADH + O2 + H(+) = 5-hydroxyisourate + NAD(+) + H2O
- Ureidoglycolate lyase (EC 4.3.2.3), 1 protein: (S)-ureidoglycolate = urea + glyoxylate
- FAD-dependent urate hydroxylase (EC 1.14.13.-, 1.14.13.113), 1 protein: urate + NADH + O2 + H(+) = 5-hydroxyisourate + NAD(+) + H2O; urate + NADPH + O2 + H(+) = 5-hydroxyisourate + NADP(+) + H2O

Sub-pathway: (S)-allantoin from urate
Step 1 of 3:
- Uricase (EC 1.7.3.3), 26 proteins: urate + O2 + H2O = 5-hydroxyisourate + H2O2
- Uricase-2 isozyme 2 (EC 1.7.3.3), 2 proteins: urate + O2 + H2O = 5-hydroxyisourate + H2O2
- Uricase-2 isozyme 1 (EC 1.7.3.3), 2 proteins: urate + O2 + H2O = 5-hydroxyisourate + H2O2
- Uric acid degradation bifunctional protein PucL (EC 4.1.1.97, 1.7.3.3), 1 protein: 5-hydroxy-2-oxo-4-ureido-2,5-dihydro-1H-imidazole-5-carboxylate + H(+) = (S)-allantoin + CO2; urate + O2 + H2O = 5-hydroxyisourate + H2O2
- Uric acid degradation bifunctional protein (EC 4.1.1.97, 1.7.3.3), 1 protein: 5-hydroxy-2-oxo-4-ureido-2,5-dihydro-1H-imidazole-5-carboxylate + H(+) = (S)-allantoin + CO2; urate + O2 + H2O = 5-hydroxyisourate + H2O2
- Uricase-2 (EC 1.7.3.3), 1 protein: urate + O2 + H2O = 5-hydroxyisourate + H2O2
Step 2 of 3:
- 5-hydroxyisourate hydrolase (EC 3.5.2.17), 5 proteins: 5-hydroxyisourate + H2O = 5-hydroxy-2-oxo-4-ureido-2,5-dihydro-1H-imidazole-5-carboxylate + H(+)
- Hydroxyisourate hydrolase (EC 3.5.2.17), 1 protein: 5-hydroxyisourate + H2O = 5-hydroxy-2-oxo-4-ureido-2,5-dihydro-1H-imidazole-5-carboxylate + H(+)
- Uric acid degradation bifunctional protein TTL (EC 4.1.1.97, 3.5.2.17), 1 protein: 5-hydroxyisourate + H2O = 5-hydroxy-2-oxo-4-ureido-2,5-dihydro-1H-imidazole-5-carboxylate + H(+); 5-hydroxy-2-oxo-4-ureido-2,5-dihydro-1H-imidazole-5-carboxylate + H(+) = (S)-allantoin + CO2
Step 3 of 3:
- 2-oxo-4-hydroxy-4-carboxy-5-ureidoimidazoline decarboxylase (EC 4.1.1.97), 7 proteins: 5-hydroxy-2-oxo-4-ureido-2,5-dihydro-1H-imidazole-5-carboxylate + H(+) = (S)-allantoin + CO2
- Uric acid degradation bifunctional protein PucL (EC 4.1.1.97, 1.7.3.3), 1 protein: 5-hydroxy-2-oxo-4-ureido-2,5-dihydro-1H-imidazole-5-carboxylate + H(+) = (S)-allantoin + CO2; urate + O2 + H2O = 5-hydroxyisourate + H2O2
- Uric acid degradation bifunctional protein (EC 4.1.1.97, 1.7.3.3), 1 protein: 5-hydroxy-2-oxo-4-ureido-2,5-dihydro-1H-imidazole-5-carboxylate + H(+) = (S)-allantoin + CO2; urate + O2 + H2O = 5-hydroxyisourate + H2O2
- Uric acid degradation bifunctional protein TTL (EC 4.1.1.97, 3.5.2.17), 1 protein: 5-hydroxyisourate + H2O = 5-hydroxy-2-oxo-4-ureido-2,5-dihydro-1H-imidazole-5-carboxylate + H(+); 5-hydroxy-2-oxo-4-ureido-2,5-dihydro-1H-imidazole-5-carboxylate + H(+) = (S)-allantoin + CO2
- Putative 2-oxo-4-hydroxy-4-carboxy-5-ureidoimidazoline decarboxylase (EC 4.1.1.97), 1 protein: 5-hydroxy-2-oxo-4-ureido-2,5-dihydro-1H-imidazole-5-carboxylate + H(+) = (S)-allantoin + CO2
